# ycgE to ycgG operon

Organism: Bacillus subtilis 168
Source: SubtiWiki

Genes in order:
1. ycgE (BSU_03080): unknown
2. ycgF (BSU_03090): unknown
3. ycgG (BSU_03100): unknown
